Ganglioside GM4(d20:0)
======================

SwissLipids class SLM:000758561.
Synonyms: N-acetyl-alpha-neuraminosyl-(2->3)-beta-D-galactosyl-(1<->1')-ceramide(d20:0) (1-)
Parent class: Ganglioside GM4
Formula: C38H68N2O16R
SMILES: O([C@@H]1O[C@@H]([C@@H]([C@@H]([C@H]1O)O[C@]2(O[C@]([C@@H]([C@H](C2)O)NC(C)=O)([C@@H]([C@@H](CO)O)O)[H])C([O-])=O)O)CO)C[C@@H]([C@@H](CCCCCCCCCCCCCCCCC)O)NC(=O)*
ChEBI: CHEBI:141691
Lipid structures in the class: 85